Text mining of the figure suggests these Homo sapiens genes: ATG12, ATG7, ATG10, ATG3

Caption: Three types of autophagy and cellular and molecular events in an autophagic pathway. (A) There are three types of autophagy. In macroautophagy, which is the main route of cellular degradation, an autophagosome (a double-layered membrane vesicle) is formed, which fuses with lysosomes to degrade the cellular constituents or pathogens. Microautophagy is characterized by the removal of cellular constituents via the budding of an autophagic body at the lysosomal membrane. In chaperone-mediated autophagy, a signaling motif that contains molecules is transported with the chaperone HSC70 via the LAMP-2A protein into lysosomes. (B) The autophagic pathway consists of three distinct stages. For process initiation, nucleation of the autophagic vesicle is needed. Atg6 (Beclin-1) and type III PI3-kinase are required for the initiation of isolation-membrane formation. Elongation and closure of the autophagosome membrane are regulated by two ubiquitin-like conjugation systems: LC3 and Atg12 conjugation systems. The autophagosome fuses with lysosomes and subsequently matures into an autolysosome to degrade the materials present inside the cell.
Paper: Modulation of Pathogen Recognition by Autophagy. Ji Eun Oh, et al. Front Immunol. 2012;3:44. PMC3342359, F1
Pathway figure: Three types of autophagy and cellular and molecular events in an autophagic pathway
